MNXR162392: Phosphatidyl serine syntase(C20:4,C20:4)

Reaction: CDP diacylglycerol(plasmodium,C20:4,C20:4) + L-serine = Phosphatidyl serine(plasmodium,C20:4,C20:4) + CMP
Not balanced or not checked.
Compounds:
- CDP diacylglycerol(plasmodium,C20:4,C20:4) (MNXM1092680; biggM:cdpdag_pf_20_4_20_4)
- L-serine (MNXM737787; chebi:33384), C3H7NO3, charge 0, SMILES [NH3+][C@@H](CO)C(=O)[O-]
- Phosphatidyl serine(plasmodium,C20:4,C20:4) (MNXM1094060; biggM:ps_pf_20_4_20_4)
- CMP (MNXM1103302; chebi:60377), C9H12N3O8P, charge -2, SMILES NC1=NC(=O)N([C@@H]2O[C@H](COP(=O)([O-])[O-])[C@@H](O)[C@H]2O)C=C1

The same reaction in each source database:
- BiGG PSSA_20_4_20_4 (Phosphatidyl serine syntase(C20:4,C20:4)): CMP C9H12N3O8P + H+ + Phosphatidyl serine(plasmodium,C20:4,C20:4) = L-Serine + CDP diacylglycerol(plasmodium,C20:4,C20:4)
